cytochrome-C-ox (cpd16163) in ModelSEED biochemistry

Formed in:
- 0.5 O2 [inside] + 4 H+ [inside] + cytochrome-C-red [inside] <=> H2O [inside] + 4 H+ [outside] + cytochrome-C-ox [inside] (rxn11082)
Consumed in:
- 3 H+ [inside] + Menaquinol [inside] + cytochrome-C-ox [inside] <=> 3 H+ [outside] + mql7 [inside] + cytochrome-C-red [inside] (rxn11150)